Nr1i2 (MGI:MGI:1337040)
Organism: Mus musculus
Type: Gene Ontology causal activity model

Annotated activities:
- Nr1i2 acts causally upstream of or within positive regulation of gene expression [PMID 18794335]
- Nr1i2 acts causally upstream of or within negative regulation of DNA-templated transcription [PMID 11891224]
- Nr1i2 has protein binding; input Pou1f1 [PMID 11891224]